Proposed model of NTHi and Mcat coinfection
Host-pathogen interaction profiling of nontypeable Haemophilus influenzae and Moraxella catarrhalis coinfection of bronchial epithelial cells. Adonis D’Mello, et al. mSphere. 2025 Jul;10(7). PMC12306180, F6

Proposed model of NTHi and Mcat coinfection. Green arrows and text represent NTHi-induced changes or host responses to NTHi. Purple arrows and text represent Mcat-induced changes or host responses to Mcat. Up or down arrow glyphs indicate gene up or downregulation identified in this study. Bullet points indicate enriched gene sets or pathways. Abbreviation: NLRs, nucleotide-binding oligomerization domain-like receptors. Created in BioRender

Candidate Homo sapiens genes, from OCR of the figure and alias matching: MCAT, OCLN, CLDN4, TLR2, TLR6, TLR4, TLR1, IRF5, NOD1, ITGA5, SEPTIN1, TNF, CCL3, IRF7, IFNA2
